Curated chemical-gene interactions, Comparative Toxicogenomics Database (part 12 of 27)
Organism: Mus musculus

- [the compound deficiency co-treated with Choline deficiency] results in decreased expression of IL6 protein (PMID 28100771)
- [the compound deficiency co-treated with Choline deficiency] results in increased expression of IL6 mRNA (PMID 19593819, 22915297, 29097836)
- [the compound deficiency co-treated with Choline deficiency] results in increased expression of IL6 protein (PMID 30745416, 37023836)
- NR0B2 protein promotes the reaction [Fenofibrate inhibits the reaction [[the compound deficiency co-treated with Choline deficiency] results in increased expression of IL6 mRNA]] (PMID 19593819)
- obeticholic acid inhibits the reaction [[the compound deficiency co-treated with Choline deficiency] results in increased expression of IL6 protein] (PMID 30745416)
- Pioglitazone inhibits the reaction [[Choline deficiency co-treated with the compound deficiency] results in increased expression of IL6 mRNA] (PMID 18513333)
- Quercetin inhibits the reaction [[the compound deficiency co-treated with Choline deficiency] results in increased expression of IL6 mRNA] (PMID 22915297)
- Resveratrol inhibits the reaction [[Choline deficiency co-treated with the compound deficiency] results in increased expression of IL6 mRNA] (PMID 26498332)
- Resveratrol inhibits the reaction [[Choline deficiency co-treated with the compound deficiency] results in increased expression of IL6 protein] (PMID 26498332)
- Resveratrol inhibits the reaction [[the compound deficiency co-treated with Choline deficiency] results in increased expression of IL6 protein] (PMID 30745416)
- rhein inhibits the reaction [[the compound deficiency co-treated with Choline deficiency] results in increased expression of IL6 protein] (PMID 37023836)
- Smoke affects the reaction [[the compound deficiency co-treated with Choline deficiency co-treated with Dietary Fats] results in increased expression of IL6 protein] (PMID 31678261)
- [the compound deficiency co-treated with Choline deficiency co-treated with Folic Acid deficiency] results in decreased expression of IL6RA mRNA (PMID 20938992)
- [the compound deficiency co-treated with Choline deficiency co-treated with Folic Acid deficiency] results in increased expression of IL7R mRNA (PMID 20938992)
- [the compound deficiency co-treated with Choline deficiency co-treated with Folic Acid deficiency] results in increased expression of ILDR1 mRNA (PMID 20938992)
- [the compound deficiency co-treated with Choline deficiency co-treated with Folic Acid deficiency] results in decreased methylation of ILF3 gene (PMID 20938992)
- [the compound deficiency co-treated with Choline deficiency co-treated with Folic Acid deficiency] results in decreased expression of IMPA1 mRNA (PMID 20938992)
- [the compound deficiency co-treated with Choline deficiency co-treated with Folic Acid deficiency] results in decreased methylation of IMPDH1 gene (PMID 20938992)
- [the compound deficiency co-treated with Choline deficiency co-treated with Folic Acid deficiency] results in increased expression of INCENP mRNA (PMID 20938992)
- [the compound deficiency co-treated with Choline deficiency co-treated with Folic Acid deficiency] results in increased methylation of ING1 gene (PMID 20938992)
- [the compound deficiency co-treated with Choline deficiency co-treated with Folic Acid deficiency] results in decreased methylation of ING2 gene (PMID 20938992)
- [Choline deficiency co-treated with Folic Acid deficiency co-treated with the compound deficiency] results in increased expression of INHBB mRNA (PMID 29127188)
- [the compound deficiency co-treated with Choline deficiency co-treated with Folic Acid deficiency] results in increased expression of INHBB mRNA (PMID 20938992)
- [the compound deficiency co-treated with Choline deficiency co-treated with Folic Acid deficiency] results in decreased methylation of INO80 gene (PMID 20938992)
- [the compound deficiency co-treated with Choline deficiency co-treated with Folic Acid deficiency] results in decreased methylation of INPP5A gene (PMID 20938992)
- [the compound deficiency co-treated with Choline deficiency co-treated with Folic Acid deficiency] results in increased expression of INPP5D mRNA (PMID 20938992)
- [the compound deficiency co-treated with Choline deficiency co-treated with Folic Acid deficiency] results in decreased methylation of INPPL1 gene (PMID 20938992)
- [the compound deficiency co-treated with Choline deficiency co-treated with aroclor 1260] results in decreased expression of and results in decreased secretion of INS1 protein (PMID 28163111)
- [the compound deficiency co-treated with Choline deficiency] results in decreased expression of and results in decreased secretion of INS1 protein (PMID 28163111)
- [the compound deficiency co-treated with Choline deficiency co-treated with Folic Acid deficiency] results in increased expression of INSL6 mRNA (PMID 20938992)
- [the compound deficiency co-treated with Choline deficiency co-treated with Folic Acid deficiency] results in decreased methylation of INSM1 gene (PMID 20938992)
- [the compound deficiency co-treated with Choline deficiency co-treated with Folic Acid deficiency] results in decreased methylation of INSM2 gene (PMID 20938992)
- [the compound deficiency co-treated with Choline deficiency co-treated with Folic Acid deficiency] results in increased methylation of INSRR gene (PMID 20938992)
- [the compound deficiency co-treated with Choline deficiency co-treated with Folic Acid deficiency] results in decreased methylation of INTS1 gene (PMID 20938992)
- [the compound deficiency co-treated with Choline deficiency co-treated with Folic Acid deficiency] results in decreased expression of INTS6 mRNA (PMID 20938992)
- [the compound deficiency co-treated with Choline deficiency co-treated with Folic Acid deficiency] results in decreased methylation of INTS6 gene (PMID 20938992)
- [the compound deficiency co-treated with Choline deficiency co-treated with Folic Acid deficiency] results in increased expression of INTU mRNA (PMID 20938992)
- [the compound deficiency co-treated with Choline deficiency co-treated with Folic Acid deficiency] results in decreased methylation of IP6K1 gene (PMID 20938992)
- [the compound deficiency co-treated with Choline deficiency co-treated with Folic Acid deficiency] results in decreased expression of IPMK mRNA (PMID 20938992)
- [the compound deficiency co-treated with Choline deficiency co-treated with Folic Acid deficiency] results in decreased methylation of IPO9 gene (PMID 20938992)
- [the compound deficiency co-treated with Choline deficiency co-treated with Folic Acid deficiency] results in decreased expression of IPP mRNA (PMID 20938992)
- [the compound deficiency co-treated with Choline deficiency co-treated with Folic Acid deficiency] results in increased expression of IQCG mRNA (PMID 20938992)
- [the compound deficiency co-treated with Choline deficiency co-treated with Folic Acid deficiency] results in increased methylation of IQCG gene (PMID 20938992)
- [the compound deficiency co-treated with Choline deficiency co-treated with Folic Acid deficiency] results in increased expression of IQGAP1 mRNA (PMID 20938992)
- [the compound deficiency co-treated with Choline deficiency co-treated with Folic Acid deficiency] results in increased expression of IQGAP3 mRNA (PMID 20938992)
- [the compound deficiency co-treated with Choline deficiency co-treated with Folic Acid deficiency] results in increased expression of IRAK3 mRNA (PMID 20938992)
- [the compound deficiency co-treated with Choline deficiency co-treated with Folic Acid deficiency] results in increased methylation of IRF2BP1 gene (PMID 20938992)
- [the compound deficiency co-treated with Choline deficiency co-treated with Folic Acid deficiency] results in increased expression of IRF8 mRNA (PMID 20938992)
- [the compound deficiency co-treated with Choline deficiency co-treated with Folic Acid deficiency] results in increased methylation of IRGC gene (PMID 20938992)
- [the compound deficiency co-treated with Choline deficiency co-treated with Folic Acid deficiency] results in increased methylation of IRS1 gene (PMID 20938992)
- [the compound co-treated with Choline co-treated with Folic Acid co-treated with Betaine co-treated with Vitamin B 12 co-treated with Zinc] results in decreased expression of IRS2 mRNA (PMID 33549593)
- [the compound deficiency co-treated with Choline deficiency co-treated with Folic Acid deficiency] results in decreased methylation of IRX2 gene (PMID 20938992)
- [the compound deficiency co-treated with Choline deficiency co-treated with Folic Acid deficiency] results in increased methylation of IRX5 gene (PMID 20938992)
- [the compound deficiency co-treated with Choline deficiency co-treated with Folic Acid deficiency] results in decreased methylation of IRX6 gene (PMID 20938992)
- [the compound deficiency co-treated with Choline deficiency co-treated with Folic Acid deficiency] results in decreased methylation of ISCA1 gene (PMID 20938992)
- [the compound deficiency co-treated with Choline deficiency co-treated with Folic Acid deficiency] results in increased methylation of ISL2 gene (PMID 20938992)
- [the compound deficiency co-treated with Choline deficiency co-treated with Folic Acid deficiency] results in increased expression of ISLR mRNA (PMID 20938992)
- [the compound deficiency co-treated with Choline deficiency co-treated with Folic Acid deficiency] results in decreased methylation of ISLR2 gene (PMID 20938992)
- [the compound deficiency co-treated with Choline deficiency co-treated with Folic Acid deficiency] results in decreased expression of ISOC1 mRNA (PMID 20938992)
- [the compound deficiency co-treated with Choline deficiency co-treated with Folic Acid deficiency] results in decreased methylation of ISOC1 gene (PMID 20938992)
- [the compound deficiency co-treated with Choline deficiency co-treated with Folic Acid deficiency] results in decreased methylation of ISY1 gene (PMID 20938992)
- [the compound deficiency co-treated with Choline deficiency co-treated with Folic Acid deficiency] results in increased expression of ISYNA1 mRNA (PMID 20938992)
- [the compound deficiency co-treated with Choline deficiency co-treated with Folic Acid deficiency] results in increased methylation of ISYNA1 gene (PMID 20938992)
- [the compound deficiency co-treated with Choline deficiency co-treated with Folic Acid deficiency] results in increased expression of ITGA4 mRNA (PMID 20938992)
- [the compound deficiency co-treated with Choline deficiency co-treated with Folic Acid deficiency] results in increased expression of ITGA6 mRNA (PMID 20938992)
- [the compound co-treated with Choline co-treated with Folic Acid co-treated with Betaine co-treated with Vitamin B 12 co-treated with Zinc] results in decreased expression of ITGA8 mRNA (PMID 33549593)
- [the compound deficiency co-treated with Choline deficiency co-treated with Folic Acid deficiency] results in increased expression of ITGA8 mRNA (PMID 20938992)
- [Choline deficiency co-treated with the compound deficiency] results in increased expression of ITGAM mRNA (PMID 25178843)
- Choline inhibits the reaction [[Choline deficiency co-treated with the compound deficiency] results in increased expression of ITGAM mRNA] (PMID 25178843)
- [the compound deficiency co-treated with Choline deficiency co-treated with Dietary Fats] results in increased expression of ITGAM mRNA (PMID 31678261)
- [the compound deficiency co-treated with Choline deficiency co-treated with Folic Acid deficiency] results in increased expression of ITGAM mRNA (PMID 20938992)
- the compound inhibits the reaction [[Choline deficiency co-treated with the compound deficiency] results in increased expression of ITGAM mRNA] (PMID 25178843)
- Smoke affects the reaction [[the compound deficiency co-treated with Choline deficiency co-treated with Dietary Fats] results in increased expression of ITGAM mRNA] (PMID 31678261)
- [the compound deficiency co-treated with Choline deficiency co-treated with Folic Acid deficiency] results in decreased methylation of and results in increased expression of ITGAV (PMID 20938992)
- [the compound deficiency co-treated with Choline deficiency co-treated with Folic Acid deficiency] results in decreased methylation of ITGAV gene (PMID 20938992)
- [the compound deficiency co-treated with Choline deficiency co-treated with Folic Acid deficiency] results in increased expression of ITGAX mRNA (PMID 20938992)
- [the compound deficiency co-treated with Choline deficiency co-treated with Folic Acid deficiency] results in increased expression of ITGB2 mRNA (PMID 20938992)
- [the compound deficiency co-treated with Choline deficiency co-treated with Folic Acid deficiency] results in increased expression of ITGB3BP mRNA (PMID 20938992)
- [the compound co-treated with Choline co-treated with Folic Acid co-treated with Betaine co-treated with Vitamin B 12 co-treated with Zinc] results in decreased expression of ITGB4 mRNA (PMID 33549593)
- [the compound deficiency co-treated with Choline deficiency co-treated with Folic Acid deficiency] results in decreased methylation of and results in increased expression of ITGB4 (PMID 20938992)
- [the compound deficiency co-treated with Choline deficiency co-treated with Folic Acid deficiency] results in decreased methylation of ITGB4 gene (PMID 20938992)
- [the compound deficiency co-treated with Choline deficiency co-treated with Folic Acid deficiency] results in increased expression of ITGB4 mRNA (PMID 20938992)
- [the compound deficiency co-treated with Choline deficiency co-treated with Folic Acid deficiency] results in increased expression of ITGB6 mRNA (PMID 20938992)
- [the compound deficiency co-treated with Choline deficiency co-treated with Folic Acid deficiency] results in increased expression of ITGB8 mRNA (PMID 20938992)
- [the compound deficiency co-treated with Choline deficiency co-treated with Folic Acid deficiency] results in increased methylation of ITGB8 gene (PMID 20938992)
- [the compound deficiency co-treated with Choline deficiency co-treated with Folic Acid deficiency] results in increased expression of ITGBL1 mRNA (PMID 20938992)
- [the compound deficiency co-treated with Choline deficiency co-treated with Folic Acid deficiency] results in increased expression of ITIH5 mRNA (PMID 20938992)
- [the compound deficiency co-treated with Choline deficiency co-treated with Folic Acid deficiency] results in increased methylation of ITPKA gene (PMID 20938992)
- [the compound deficiency co-treated with Choline deficiency co-treated with Folic Acid deficiency] results in decreased methylation of ITPKB gene (PMID 20938992)
- [the compound deficiency co-treated with Choline deficiency co-treated with Folic Acid deficiency] results in decreased methylation of ITPKC gene (PMID 20938992)
- [the compound deficiency co-treated with Choline deficiency co-treated with Folic Acid deficiency] results in increased expression of ITPR3 mRNA (PMID 20938992)
- [the compound deficiency co-treated with Choline deficiency co-treated with Folic Acid deficiency] results in increased expression of IVNS1ABP mRNA (PMID 20938992)
- [the compound deficiency co-treated with Choline deficiency co-treated with Folic Acid deficiency] results in decreased methylation of IWS1 gene (PMID 20938992)
- [the compound deficiency co-treated with Choline deficiency co-treated with Folic Acid deficiency] results in increased methylation of JAKMIP1 gene (PMID 20938992)
- [the compound deficiency co-treated with Choline deficiency co-treated with Folic Acid deficiency] results in decreased methylation of JARID2 gene (PMID 20938992)
- [the compound deficiency co-treated with Choline deficiency co-treated with Folic Acid deficiency] results in decreased methylation of JPH1 gene (PMID 20938992)
- [the compound deficiency co-treated with Choline deficiency co-treated with Folic Acid deficiency] results in increased expression of JPT1 mRNA (PMID 20938992)
- [the compound deficiency co-treated with Choline deficiency co-treated with Folic Acid deficiency] results in increased expression of JRK mRNA (PMID 20938992)
- [the compound deficiency co-treated with Choline deficiency co-treated with Folic Acid deficiency] results in increased expression of JUN mRNA (PMID 20938992)
- the compound inhibits the reaction [Dichloroacetic Acid results in decreased methylation of JUN promoter] (PMID 10774822)
- the compound inhibits the reaction [[Dichloroacetic Acid results in decreased methylation of JUN promoter] which results in increased expression of JUN mRNA] (PMID 10774822, 10774822)
- the compound inhibits the reaction [[Trichloroacetic Acid results in decreased methylation of JUN promoter] which results in increased expression of JUN mRNA] (PMID 10774822, 10774822)
- the compound inhibits the reaction [Trichloroacetic Acid results in increased expression of JUN protein] (PMID 10774822)
- the compound inhibits the reaction [[Trichloroethylene results in decreased methylation of JUN promoter] which results in increased expression of JUN mRNA] (PMID 10774822, 10774822)
- the compound inhibits the reaction [Trichloroethylene results in increased expression of JUN protein] (PMID 10774822)
- [the compound deficiency co-treated with Choline deficiency co-treated with Folic Acid deficiency] results in increased methylation of JUND gene (PMID 20938992)
- [the compound deficiency co-treated with Choline deficiency co-treated with Folic Acid deficiency] results in decreased methylation of KANK4 gene (PMID 20938992)
- [the compound deficiency co-treated with Choline deficiency co-treated with Folic Acid deficiency] results in decreased methylation of KAT6B gene (PMID 20938992)
- [the compound deficiency co-treated with Choline deficiency co-treated with Folic Acid deficiency] results in increased expression of KATNB1 mRNA (PMID 20938992)
- [the compound deficiency co-treated with Choline deficiency co-treated with Folic Acid deficiency] results in increased methylation of KAZALD1 gene (PMID 20938992)
- [the compound deficiency co-treated with Choline deficiency co-treated with Folic Acid deficiency] results in decreased methylation of KBTBD12 gene (PMID 20938992)
- [the compound deficiency co-treated with Choline deficiency co-treated with Folic Acid deficiency] results in increased expression of KBTBD3 mRNA (PMID 20938992)
- [the compound deficiency co-treated with Choline deficiency co-treated with Folic Acid deficiency] results in increased methylation of KCNA2 gene (PMID 20938992)
- [the compound deficiency co-treated with Choline deficiency co-treated with Folic Acid deficiency] results in increased methylation of KCNA3 gene (PMID 20938992)
- [the compound deficiency co-treated with Choline deficiency co-treated with Folic Acid deficiency] results in increased expression of KCNAB1 mRNA (PMID 20938992)
- [the compound deficiency co-treated with Choline deficiency co-treated with Folic Acid deficiency] results in increased expression of KCNAB2 mRNA (PMID 20938992)
- [the compound deficiency co-treated with Choline deficiency co-treated with Folic Acid deficiency] results in increased methylation of KCNC1 gene (PMID 20938992)
- [the compound deficiency co-treated with Choline deficiency co-treated with Folic Acid deficiency] results in increased expression of KCNE3 mRNA (PMID 20938992)
- [the compound deficiency co-treated with Choline deficiency co-treated with Folic Acid deficiency] results in increased methylation of KCNF1 gene (PMID 20938992)
- [the compound deficiency co-treated with Choline deficiency co-treated with Folic Acid deficiency] results in increased methylation of KCNG1 gene (PMID 20938992)
- [the compound deficiency co-treated with Choline deficiency co-treated with Folic Acid deficiency] results in decreased methylation of KCNG3 gene (PMID 20938992)
- [the compound deficiency co-treated with Choline deficiency co-treated with Folic Acid deficiency] results in increased expression of KCNIP3 mRNA (PMID 20938992)
- [the compound deficiency co-treated with Choline deficiency co-treated with Folic Acid deficiency] results in decreased expression of KCNJ15 mRNA (PMID 20938992)
- [the compound deficiency co-treated with Choline deficiency co-treated with Folic Acid deficiency] results in increased expression of KCNK1 mRNA (PMID 20938992)
- [the compound deficiency co-treated with Choline deficiency co-treated with Folic Acid deficiency] results in decreased methylation of KCNK10 gene (PMID 20938992)
- [the compound deficiency co-treated with Choline deficiency co-treated with Folic Acid deficiency] results in decreased expression of KCNK12 mRNA (PMID 20938992)
- [the compound deficiency co-treated with Choline deficiency co-treated with Folic Acid deficiency] results in decreased methylation of KCNK12 gene (PMID 20938992)
- [the compound deficiency co-treated with Choline deficiency co-treated with Folic Acid deficiency] results in decreased methylation of and results in increased expression of KCNK13 (PMID 20938992)
- [the compound deficiency co-treated with Choline deficiency co-treated with Folic Acid deficiency] results in decreased methylation of KCNK13 gene (PMID 20938992)
- [the compound deficiency co-treated with Choline deficiency co-treated with Folic Acid deficiency] results in increased expression of KCNK13 mRNA (PMID 20938992)
- [the compound deficiency co-treated with Choline deficiency co-treated with Folic Acid deficiency] results in decreased methylation of KCNK9 gene (PMID 20938992)
- [the compound deficiency co-treated with Choline deficiency co-treated with Folic Acid deficiency] results in increased expression of KCNN4 mRNA (PMID 20938992)
- [the compound deficiency co-treated with Choline deficiency co-treated with Folic Acid deficiency] results in increased methylation of KCNQ2 gene (PMID 20938992)
- [the compound deficiency co-treated with Choline deficiency co-treated with Folic Acid deficiency] results in increased methylation of KCNQ3 gene (PMID 20938992)
- [the compound deficiency co-treated with Choline deficiency co-treated with Folic Acid deficiency] results in increased methylation of KCNQ4 gene (PMID 20938992)
- [the compound deficiency co-treated with Choline deficiency co-treated with Folic Acid deficiency] results in increased methylation of KCNS3 gene (PMID 20938992)
- [the compound deficiency co-treated with Choline deficiency co-treated with Folic Acid deficiency] results in increased methylation of KCNV1 gene (PMID 20938992)
- [the compound deficiency co-treated with Choline deficiency co-treated with Folic Acid deficiency] results in decreased methylation of KCNV2 gene (PMID 20938992)
- [the compound deficiency co-treated with Choline deficiency co-treated with Folic Acid deficiency] results in increased methylation of KCTD1 gene (PMID 20938992)
- [the compound deficiency co-treated with Choline deficiency co-treated with Folic Acid deficiency] results in decreased methylation of KCTD11 gene (PMID 20938992)
- [the compound deficiency co-treated with Choline deficiency co-treated with Folic Acid deficiency] results in increased methylation of KCTD13 gene (PMID 20938992)
- [the compound deficiency co-treated with Choline deficiency co-treated with Folic Acid deficiency] results in decreased methylation of KCTD15 gene (PMID 20938992)
- [the compound deficiency co-treated with Choline deficiency co-treated with Folic Acid deficiency] results in increased expression of KCTD17 mRNA (PMID 20938992)
- [the compound deficiency co-treated with Choline deficiency co-treated with Folic Acid deficiency] results in decreased methylation of KCTD20 gene (PMID 20938992)
- [the compound deficiency co-treated with Choline deficiency co-treated with Folic Acid deficiency] results in increased expression of KDELR3 mRNA (PMID 20938992)
- [the compound deficiency co-treated with Choline deficiency co-treated with Folic Acid deficiency] results in increased methylation of KDM1A gene (PMID 20938992)
- [the compound deficiency co-treated with Choline deficiency co-treated with Folic Acid deficiency] results in decreased methylation of KDM2B gene (PMID 20938992)
- [the compound deficiency co-treated with Choline deficiency co-treated with Folic Acid deficiency] results in decreased methylation of KDM5C gene (PMID 20938992)
- [the compound deficiency co-treated with Choline deficiency co-treated with Folic Acid deficiency] results in increased methylation of KDM6B gene (PMID 20938992)
- [the compound deficiency co-treated with Choline deficiency co-treated with Folic Acid deficiency] results in increased methylation of KDM8 gene (PMID 20938992)
- [the compound deficiency co-treated with Choline deficiency co-treated with Folic Acid deficiency] results in decreased expression of KDR mRNA (PMID 20938992)
- [the compound deficiency co-treated with Choline deficiency co-treated with Folic Acid deficiency] results in decreased methylation of KDR gene (PMID 20938992)
- KEAP1 affects the susceptibility to [Choline deficiency co-treated with the compound deficiency] (PMID 20350562)
- NFE2L2 affects the reaction [[Choline deficiency co-treated with the compound deficiency] results in increased expression of KEAP1 mRNA] (PMID 20350562)
- [the compound deficiency co-treated with Choline deficiency co-treated with Folic Acid deficiency] results in increased expression of KIF12 mRNA (PMID 20938992)
- [the compound deficiency co-treated with Choline deficiency co-treated with Folic Acid deficiency] results in increased expression of KIF18A mRNA (PMID 20938992)
- [the compound deficiency co-treated with Choline deficiency co-treated with Folic Acid deficiency] results in increased expression of KIF1A mRNA (PMID 20938992)
- [the compound deficiency co-treated with Choline deficiency co-treated with Folic Acid deficiency] results in increased methylation of KIF1A gene (PMID 20938992)
- [the compound deficiency co-treated with Choline deficiency co-treated with Folic Acid deficiency] results in decreased expression of KIF1C mRNA (PMID 20938992)
- [the compound deficiency co-treated with Choline deficiency co-treated with Folic Acid deficiency] results in increased expression of KIF20A mRNA (PMID 20938992)
- [the compound deficiency co-treated with Choline deficiency co-treated with Folic Acid deficiency] results in decreased methylation of and results in increased expression of KIF22 (PMID 20938992)
- [the compound deficiency co-treated with Choline deficiency co-treated with Folic Acid deficiency] results in decreased methylation of KIF22 gene (PMID 20938992)
- [the compound deficiency co-treated with Choline deficiency co-treated with Folic Acid deficiency] results in increased expression of KIF22 mRNA (PMID 20938992)
- [the compound deficiency co-treated with Choline deficiency co-treated with Folic Acid deficiency] results in increased methylation of KIF26A gene (PMID 20938992)
- [the compound deficiency co-treated with Choline deficiency co-treated with Folic Acid deficiency] results in increased expression of KIF4 mRNA (PMID 20938992)
- [the compound deficiency co-treated with Choline deficiency co-treated with Folic Acid deficiency] results in increased expression of KIF5A mRNA (PMID 20938992)
- [the compound deficiency co-treated with Choline deficiency co-treated with Folic Acid deficiency] results in increased expression of KIF5C mRNA (PMID 20938992)
- [the compound deficiency co-treated with Choline deficiency co-treated with Folic Acid deficiency] results in increased expression of KIF9 mRNA (PMID 20938992)
- [the compound deficiency co-treated with Choline deficiency co-treated with Folic Acid deficiency] results in increased expression of KIFC1 mRNA (PMID 20938992)
- [the compound deficiency co-treated with Choline deficiency co-treated with Folic Acid deficiency] results in increased methylation of KITL gene (PMID 20938992)
- [the compound deficiency co-treated with Choline deficiency co-treated with Folic Acid deficiency] results in decreased expression of KLB mRNA (PMID 20938992)
- [the compound deficiency co-treated with Choline deficiency co-treated with Folic Acid deficiency] results in increased methylation of KLC1 gene (PMID 20938992)
- [the compound deficiency co-treated with Choline deficiency co-treated with Folic Acid deficiency] results in increased expression of KLC3 mRNA (PMID 20938992)
- [the compound deficiency co-treated with Choline deficiency co-treated with Folic Acid deficiency] results in increased methylation of KLF11 gene (PMID 20938992)
- [the compound deficiency co-treated with Choline deficiency co-treated with Folic Acid deficiency] results in increased methylation of KLF13 gene (PMID 20938992)
- [the compound deficiency co-treated with Choline deficiency co-treated with Folic Acid deficiency] results in decreased methylation of KLF15 gene (PMID 20938992)
- [the compound deficiency co-treated with Choline deficiency co-treated with Folic Acid deficiency] results in decreased methylation of and results in increased expression of KLF4 (PMID 20938992)
- [the compound deficiency co-treated with Choline deficiency co-treated with Folic Acid deficiency] results in decreased methylation of KLF4 gene (PMID 20938992)

Compound: Methionine (MeSH D008715)
